Reaction: PEP carboxykinase + terbium(3+) = Enzyme-ligand complex
Not balanced or not checked.

The same reaction in each source database:
- SABIO-RK: Tb3+ + PEP carboxykinase = Enzyme-ligand complex

Names: phosphoenolpyruvate carboxykinase (ATP)
EC numbers: 4.1.1.49 (phosphoenolpyruvate carboxykinase (ATP))
Source identifiers: SABIO-RK 15659
MetaNetX MNXR195059
